Tmie (MGI:MGI:2159400)
GO-CAM causal activity model. Organism: Mus musculus.

Annotated activities:
- Tmie acts causally upstream of or within sensory perception of sound [mutant phenotype: PMID 12140191]
- Tmie acts causally upstream of or within inner ear morphogenesis [mutant phenotype: PMID 12140191]